Pathway figure: Signal ways of diverse types of HA affecting tumor progression by regulating tumor immunity
Paper: Extracellular matrix dynamics in tumor immunoregulation: from tumor microenvironment to immunotherapy. Qin Hu, et al. J Hematol Oncol. 2025;18(NA). PMC12178005, F5
Text mining of the figure suggests these Homo sapiens genes: TLR2, CD44, SMAD3, CTNNB1, CD4

Caption: Signal ways of diverse types of HA affecting tumor progression by regulating tumor immunity. High molecular weight HA (HMW HA) maintains ECM homeostasis and inhibits tumor metastasis. However, low molecular weight HA (LMW HA) not only remodels the ECM, induces immune response activation and signaling dysregulation, but also assists tumor cells in immune evasion. HMW HA inhibits the MAPK and NFκB signaling pathways and exhibits anti-inflammatory effects by producing IL-4 and IL-10. Moreover, MMP activation can be diminished by this pathway. The most common mechanism of HA remodeling the TME involves binding to CD44, which promotes the conversion of fibroblasts and macrophages to CAFs and TAMs, inhibiting the anti-tumor immune functions of NK and T cells. When LMW HA and Oliga HA bind to LYVE-1 and CD44, the MAPK/ERK and Akt pathways can be triggered. Therefore, ECM degradation and cancer cell proliferation are further promoted
